Organism: Caenorhabditis briggsae

Sub-pathway: succinyl-CoA from propanoyl-CoA
Step 1 of 3: Propionyl-CoA carboxylase alpha chain, mitochondrial, gene pcca-1, UniProt Q612F5, EC 6.4.1.3
  propanoyl-CoA + hydrogencarbonate + ATP => (S)-methylmalonyl-CoA + ADP + phosphate + H(+) [RHEA:23720]
  butanoyl-CoA + hydrogencarbonate + ATP => (2S)-ethylmalonyl-CoA + ADP + phosphate + H(+) [RHEA:59520]
  Cofactors: biotin, Mg(2+), Mn(2+)
  Location: Mitochondrion matrix
  Evidence for the pathway: by similarity

Pathway: propanoyl-CoA degradation (metabolic intermediate metabolism) in Caenorhabditis briggsae.
